Pathway figure: Confocal image of the Arabidopsis root growth zones, together with a to-scale schematic of the modeled domain, showing the positions of the different zones
Paper: A balance of metabolism and diffusion articulates a gibberellin hormone gradient in the Arabidopsis root. Kristian B. Kiradjiev, et al. Proc Natl Acad Sci U S A. 2025 Nov 24;122(48). PMC12684920, F1

Caption: (A) Confocal image of the Arabidopsis root growth zones, together with a to-scale schematic of the modeled domain, showing the positions of the different zones. The model is one-dimensional, with x=0 positioned at the quiescent center (QC). (B) Schematic of the pathway downstream of GA12 that mediates the biosynthesis and catabolism of GA4, together with data showing the relative transcript levels of the enzymes, GA20ox, GA3ox, and GA2ox (showing separately the levels for GA2ox mediating GA12 degradation and for GA2ox mediating GA9 and GA4 degradation) (5, 7). (C) Schematic focusing on a single cell showing the cell compartments, the transport components, and the localization of the NPF transporters. (D) Continuum governing equations for each metabolite, j=12,15,24,9, and 4. The equations for each metabolite are coupled through their production and degradation terms, Sj(x,t), which represent the metabolic pathway depicted in Fig. 1B, and correspond to formulae given in SI Appendix, section 5
